Caption: Nuclear Cdk5 regulates gene expression through dual mechanisms. Once in the nucleus, Cdk5 controls gene expression programs via two main pathways. (i) It directly phosphorylates transcription factors, such as p53 and MEF2, to modulate their activity. (ii) It targets the epigenetic machinery, including HDAC complexes and DNMT1, to alter chromatin state through histone acetylation (Ac) and DNA methylation (Me). The dotted arrow indicates a regulatory link requiring further validation
Paper: The Duality of Cdk5: A Master Regulator in Neurodevelopment and a Hijacked Oncogene in Cancer. Yoshiaki V. Nishimura, et al. Cells. 2025 Dec;14(23). PMC12691403, F6
Pathway figure: Nuclear Cdk5 regulates gene expression through dual mechanisms
